IGF-I: pathway-derived functional interactions
Reactome functional interaction network. Organism: Homo sapiens.

- IGF-I acts on [activation] GRB2, PIK3CA, PIK3R1, RAF1, SHC1.
- IGF-I is functionally linked, without direction, to [same complex, shared input] CSK.
- IGF-I is functionally linked, without direction, to [same complex] PDGFRA, YWHAH.
- IGF-I is functionally linked, without direction, to [shared input] IRS1.